Estrogen Induction of Telomerase Activity through Regulation of the Mitogen-Activated Protein Kinase (MAPK) Dependent Pathway in Human Endometrial Cancer Cells
Estrogen Induction of Telomerase Activity through Regulation of the Mitogen-Activated Protein Kinase (MAPK) Dependent Pathway in Human Endometrial Cancer Cells. Chunxiao Zhou, et al. PLoS One. 2013;8(2):e55730. PMC3567109, F7

In essence, exposure to E2 leads to phosphorylation of p42/44 which is necessary for hTERT mRNA expression. However, MAPK activation is also critical for transactivation of the hTERT promoter by E2.

Automatic matches of the figure's words to Homo sapiens gene names (unchecked): ESR1, ERAL1, MAP2K1, MAP2K2, MAPK3, MAPK1
